MNXR95760: Aldehyde dehydrogenase octanal NAD

Reaction: NADH + 2 H(+) + octanoate = octanal + NAD(+) + H2O
Mass and charge balanced.
Compounds:
- NADH (MNXM10; chebi:57945), C21H27N7O14P2, charge -2, SMILES NC(=O)C1=CN([C@@H]2O[C@H](COP(=O)([O-])OP(=O)([O-])OC[C@H]3O[C@@H](N4C=NC5=C4N=CN=C5N)[C@H](O)[C@@H]3O)[C@@H](O)[C@H]2O)C=CC1
- H(+) (MNXM1; mnx:PROTON), H, charge 1, SMILES [H+]
- octanoate (MNXM750; chebi:25646), C8H15O2, charge -1, SMILES CCCCCCCC(=O)[O-]
- octanal (MNXM2705; chebi:17935), C8H16O, charge 0, SMILES CCCCCCCC=O
- NAD(+) (MNXM8; chebi:57540), C21H26N7O14P2, charge -1, SMILES NC(=O)C1=CC=C[N+]([C@@H]2O[C@H](COP(=O)([O-])OP(=O)([O-])OC[C@H]3O[C@@H](N4C=NC5=C4N=CN=C5N)[C@H](O)[C@@H]3O)[C@@H](O)[C@H]2O)=C1
- H2O (WATER; mnx:WATER), H2O, charge 0, SMILES [H]O[H]
EC numbers: 1.2.1.3 (aldehyde dehydrogenase (NAD(+))); 1.2.1.48 (long-chain-aldehyde dehydrogenase); 1.2.1.5 (aldehyde dehydrogenase [NAD(P)(+)])

The same reaction in each source database:
- BiGG ALDD8 (Aldehyde dehydrogenase octanal NAD): 2 H+ + Nicotinamide adenine dinucleotide - reduced + Octanoate (n-C8:0) = H2O H2O + Nicotinamide adenine dinucleotide + Octanal C8H16O
- MetaCyc R222-RXN (1-octanal dehydrogenase (NAD+)): 1-octanal + NAD+ + H2O => octanoate + NADH + 2 H+
- Rhea 44100: octanal + NAD(+) + H2O = octanoate + NADH + 2 H(+)
- SABIO-RK 6785: NAD+ + H2O + 1-Octanal = NADH + H+ + Octanoate
- ModelSEED rxn09975 (1-octanal dehydrogenase (NAD+); R222-RXN.c; aldehyde dehydrogenase (octanal, NAD); octanal dehydrogenase): H2O + NAD + octanal = NADH + 2 H+ + octanoate
- ModelSEED rxn12234 (octanal dehydrogenase; Aldehyde dehydrogenase (NAD+); R222-RXN; fatty aldehyde dehydrogenase): H2O + NAD + 1-Octanal = NADH + 2 H+ + octanoate
- ModelSEED rxn19124 (fatty aldehyde dehydrogenase; Aldehyde dehydrogenase (NAD+); R222-RXN.m): H2O + NAD + 1-Octanal = NADH + 2 H+ + octanoate
